Pathway figure: Chemistry, Pharmacology and Therapeutic Potential of Swertiamarin – A Promising Natural Lead for New Drug Discovery and Development
Paper: Chemistry, Pharmacology and Therapeutic Potential of Swertiamarin – A Promising Natural Lead for New Drug Discovery and Development. Nur Sakinah Muhamad Fadzil, et al. Drug Des Devel Ther. 2021;15:2721-2746. PMC8233004, F4

Caption: MEP pathway for the synthesis of isopentenyl diphosphate (IPP).
